# insr
Organism: Homo sapiens
Source: Surfaceome, functional category of intercellular communication
Parent category: receptor

Members (3):
1. IGF1R, INSR, INSRR